24-hydroxycholesterol
Sus, Comparative Toxicogenomics Database, MeSH C044563

Interactions in context:
- [CYP27A1 protein results in increased hydroxylation of Cholesterol] which results in increased chemical synthesis of 24-hydroxycholesterol (PMID 8443234)
